Text mining of the figure suggests these Homo sapiens genes: TRAF6, CTSK, ACP5, ATP6V0D2, MCU, NFATC1, RUNX2

Caption: A schematic diagram for the mechanism of RR on osteoblast and osteoclast. RANKL is supposed to stimulate the BMMs to produce ROS and activate the downstream P38 MAPK signaling pathway to promote NFATc1 upregulation and mature osteoclast formation. By binding to the MCU on the intermembrane of mitochondria, RR inhibits MCU function and its expression to reduce ROS production. Besides, the phosphorylation of P38 and the activation of downstream signaling pathways are also inhibited, resulting in the disruption of mature osteoclasts differentiation. Meanwhile, the osteoblastogenesis is also facilitated under the treatment of RR.
Paper: MCU Inhibitor Ruthenium Red Alleviates the Osteoclastogenesis and Ovariectomized Osteoporosis via Suppressing RANKL-Induced ROS Production and NFATc1 Activation through P38 MAPK Signaling Pathway. Yuxin Wang, et al. Oxid Med Cell Longev. 2022;2022:7727006. PMC9489416, F9
Pathway figure: MCU Inhibitor Ruthenium Red Alleviates the Osteoclastogenesis and Ovariectomized Osteoporosis via Suppressing RANKL-Induced ROS Production and NFATc1 Activation through P38 MAPK Signaling Pathway
